MNXR102835: Phosphatidylinositol 4-kinase (C18:1,C18:1)

Reaction: 1-Phosphatidyl-1D-myo-inositol 4-phosphate (homo sapiens, C18:1, C18:1) + ADP = Phosphatidylinositol (homo sapiens, C18:1, C18:1) + ATP
Not balanced or not checked.

The same reaction in each source database:
- BiGG PIK4_18_1_18_1 (Phosphatidylinositol 4-kinase (C18:1,C18:1)): ADP C10H12N5O10P2 + H+ + 1-Phosphatidyl-1D-myo-inositol 4-phosphate (homo sapiens, C18:1, C18:1) = ATP C10H12N5O13P3 + Phosphatidylinositol (homo sapiens, C18:1, C18:1)
